Receptor: PVRL4
Organism: Homo sapiens

Ligands in cell-cell communication lists:
MLLT4: listed by Ramilowski 2015, iTALK; literature supported
PAPLN (Papilin): listed by Ramilowski 2015, iTALK; putative